Relations of Homo sapiens MARS1 in PathBank, through Pathway Commons
These relations were computed from reaction records, so a cited paper may support only one of the underlying steps.

MARS1 catalyses a step that follows the step catalysed by ACSS2; ITPK1; NME6; NMNAT2; PIK3CA; PKLR; PRPS1L1.
MARS1 catalyses a step that precedes the step catalysed by ACSS1; ACSS2; ACSS3; ADSL; AK1; AMPD1 [PMID 1429593, 8052601, 8078941, 8188258, 8449960, 9278442 and 5 more]; APRT; ASNS; DARS1; ENPP1; EPRS1; NARS1; NMNAT2; PRPS1L1; QPRT.